Organism: Bos taurus
Source: miRTarBase
Content: experimentally tested microRNA to target interactions; genes are those of the organism named

Repressed targets with strong evidence (2):
- CRTC2 (CREB regulated transcription coactivator 2): Luciferase reporter assay, Western blotting, qRT-PCR, Flow cytometry, Immunocytochemistry (ICC); PMID 32003022
- CRTC1 (CREB regulated transcription coactivator 1): Luciferase reporter assay, Western blotting, qRT-PCR, Flow cytometry, Immunocytochemistry (ICC); PMID 32003022

microRNA: bta-miR-149-5p
